A KEGG ortholog group

## Diseases
* Early-onset neurodegeneration with choreoathetoid movements and microcytic anemia (H02809)

## Functional classification
* KEGG Orthology (KO) > Brite Hierarchies > Protein families: genetic information processing > Messenger RNA biogenesis
* Messenger RNA biogenesis > Eukaryotic type > mRNA degradation factors > 3'-5' decay > Other 3'-5' decay factors

The ortholog described above: iron-responsive element-binding protein 2
KEGG ortholog K22416
Symbol: IREB2

## Genes in model organisms
* Homo sapiens (human): IREB2
* Mus musculus (house mouse): Ireb2
* Rattus norvegicus (rat): Ireb2
* Danio rerio (zebrafish): ireb2

## Cross-references
* GO: 0030350

## References
* Samaniego F et al. Molecular characterization of a second iron-responsive element binding protein, iron regulatory protein 2. Structure, function, and post-translational regulation. J Biol Chem 269:30904-10 (1994) PMID:7983023
